Relations of Homo sapiens OR13C9 in Comparative Toxicogenomics Database, through Pathway Commons
Gene-to-gene relations here were derived automatically, often by joining two papers through a shared chemical. They need not mean that one gene acts on the other.

OR13C9 is affected by CGP 52608 [PMID 28238834]; cadmium atom [PMID 35301059]; valproic acid [PMID 29154799].
OR13C9 is in a complex with RORA.